Pathway figure: Title: For UPR signaling pathway, PERK and IRE1 activate autophagy through endoplasmatic reticulum stress
Paper: Influence of autophagy on the efficacy of radiotherapy. Shing Yau Tam, et al. Radiat Oncol. 2017;12:57. PMC5359955, Fig. 3

Caption: Title: For UPR signaling pathway, PERK and IRE1 activate autophagy through endoplasmatic reticulum stress. PERK promotes ATF4 and CHOP, which results in the promotion of ATG gene expression. IRE1 activates JNK, which belongs to the MAPK pathway. JNK promotes autophagy through the inhibition of Bcl-2 and activation of Beclin-1. Legend: Green arrows represent activating or repressing processes for autophagy stimulation and the red arrow represent a repressing process for autophagy inhibition
